MNXR146346: Ribonucleoside triphosphate reductase CTP

Reaction: CTP (MNXM1103718) + Thioredoxin (MNXM741334) = dCTP (MNXM360) + thioredoxin disulfide (MNXM729076) + H2O (WATER)
Not balanced or not checked.
EC numbers: 1.17.4.2 (ribonucleoside-triphosphate reductase (thioredoxin))

The same reaction in each source database:
- BiGG RNTR3 (Ribonucleoside triphosphate reductase CTP): DCTP C9H12N3O13P3 + H2O H2O + Oxidized thioredoxin = CTP C9H12N3O14P3 + Reduced thioredoxin
